MNXR150772: RXN-13291.c

Reaction: diphosphate (MNXM11) + NADP(+) (MNXM5) + C30 botryococcene (MNXM730979) = H(+) (MNXM1) + presqualene diphosphate (MNXM738583) + NADPH (MNXM738702)
Mass and charge balanced.
Compounds:
- diphosphate (MNXM11; chebi:33019), HO7P2, charge -3, SMILES [H]OP(=O)([O-])OP(=O)([O-])[O-]
- NADP(+) (MNXM5; chebi:58349), C21H25N7O17P3, charge -3, SMILES NC(=O)C1=CC=C[N+]([C@@H]2O[C@H](COP(=O)([O-])OP(=O)([O-])OC[C@H]3O[C@@H](N4C=NC5=C4N=CN=C5N)[C@H](OP(=O)([O-])[O-])[C@@H]3O)[C@@H](O)[C@H]2O)=C1
- C30 botryococcene (MNXM730979; chebi:70786), C30H50, charge 0, SMILES C=C[C@@](C)(/C=C/[C@H](C)CC/C=C(\C)CCC=C(C)C)CC/C=C(\C)CCC=C(C)C
- H(+) (MNXM1; mnx:PROTON), H, charge 1, SMILES [H+]
- presqualene diphosphate (MNXM738583; metacycM:CPD-465), C30H49O7P2, charge -3, SMILES CC(C)=CCC/C(C)=C/CC/C(C)=C/[C@H]1[C@H](COP(=O)([O-])OP(=O)([O-])[O-])[C@]1(C)CC/C=C(\C)CCC=C(C)C
- NADPH (MNXM738702; chebi:57783), C21H26N7O17P3, charge -4, SMILES NC(=O)C1=CN([C@@H]2O[C@H](COP(=O)([O-])OP(=O)([O-])OC[C@H]3O[C@@H](N4C=NC5=C4N=CN=C5N)[C@H](OP(=O)([O-])[O-])[C@@H]3O)[C@@H](O)[C@H]2O)C=CC1
EC numbers: 1.3.1.97 (botryococcene synthase); 2.5.1.-

The same reaction in each source database:
- MetaCyc RXN-13291: C30 botryococcene + diphosphate + NADP+ <= presqualene diphosphate + NADPH + H+
- ModelSEED rxn23549 (RXN-13291.c): NADPH + Presqualene diphosphate = NADP + PPi + C30 botryococcene
- ModelSEED rxn40071 (C30 botryococcene:NADP+ oxidoreductase): NADP + PPi + C30 Botryococcene = NADPH + Presqualene diphosphate
